Reaction: AH2 (MNXM1105763) + (11Z)-hexadecenoyl-CoA (MNXM146245) + O2 (MNXM735438) = (10E,12Z)-hexadecadienoyl-CoA (MNXM146458) + A (MNXM35) + 2 H2O (WATER)
Not balanced or not checked.
Compounds:
- AH2 (MNXM1105763; chebi:17499), H4*, charge 0, SMILES [H][*]([H])([H])[H]
- (11Z)-hexadecenoyl-CoA (MNXM146245; chebi:86120), C37H60N7O17P3S, charge -4, SMILES CCCC/C=C\CCCCCCCCCC(=O)SCCNC(=O)CCNC(=O)[C@H](O)C(C)(C)COP(=O)([O-])OP(=O)([O-])OC[C@H]1O[C@@H](N2C=NC3=C2N=CN=C3N)[C@H](O)[C@@H]1OP(=O)([O-])[O-]
- O2 (MNXM735438; chebi:15379), O2, charge 0, SMILES O=O
- (10E,12Z)-hexadecadienoyl-CoA (MNXM146458; chebi:86122), C37H58N7O17P3S, charge -4, SMILES CCC/C=C\C=C/CCCCCCCCC(=O)SCCNC(=O)CCNC(=O)[C@H](O)C(C)(C)COP(=O)([O-])OP(=O)([O-])OC[C@H]1O[C@@H](N2C=NC3=C2N=CN=C3N)[C@H](O)[C@@H]1OP(=O)([O-])[O-]
- A (MNXM35; chebi:13193), H4*, charge 0, SMILES [H][*]([H])([H])[H]
- H2O (WATER; mnx:WATER), H2O, charge 0, SMILES [H]O[H]

The same reaction in each source database:
- Rhea: (11Z)-hexadecenoyl-CoA + AH2 + O2 = (10E,12Z)-hexadecadienoyl-CoA + A + 2 H2O

Names: (11Z)-hexadec-11-enoyl-CoA conjugase
EC numbers: 1.14.19.15 ((11Z)-hexadec-11-enoyl-CoA conjugase)
Source identifiers: Rhea 46444
MetaNetX MNXR168878
